Organism: Neisseria meningitidis serogroup C (strain 053442)

Member: Acyl carrier protein, gene acpP (NMCC_1925), UniProt A9M3G2
  Location: Cytoplasm
  Function: Carrier of the growing fatty acid chain in fatty acid biosynthesis.
  Evidence for the pathway: by sequence model
Member: Beta-ketoacyl-[acyl-carrier-protein] synthase III, gene fabH (NMCC_0303), UniProt A9M142, EC 2.3.1.180
  malonyl-[ACP] + acetyl-CoA + H(+) = 3-oxobutanoyl-[ACP] + CO2 + CoA [RHEA:12080]
  Location: Cytoplasm
  Function: Catalyzes the condensation reaction of fatty acid synthesis by the addition to an acyl acceptor of two carbons from malonyl-ACP. Catalyzes the first condensation reaction which initiates fatty acid synthesis and may therefore play a role in governing the total rate of fatty acid production. Possesses both acetoacetyl-ACP synthase and acetyl transacylase activities. Its substrate specificity determines the biosynthesis of branched-chain and/or straight-chain of fatty acids.
  Evidence for the pathway: by sequence model

Pathway: fatty acid biosynthesis (lipid metabolism) in Neisseria meningitidis serogroup C (strain 053442).
